caffeine dehydrogenase subunit beta
KEGG ortholog K21674
Symbol: cdhB
EC: 1.17.5.2

Reactions catalysed
  Caffeine + Ubiquinone + H2O <=> 1,3,7-Trimethyluric acid + Ubiquinol (R07980)

Pathways
  Caffeine metabolism (map00232)
  Microbial metabolism in diverse environments (map01120)
